One subsystem of papla-GEM, a genome-scale metabolic model of Papiliotrema laurentii: 26 reactions and 32 genes.

reaction | equation | compartment | EC | gene rule | PMID
citrate to cis-aconitate(3-), cytoplasmic | citrate <-> cis-aconitate + H2O | cytoplasm | 4.2.1.3 | PAPLA_03150 or PAPLA_05623 | -
cis-aconitate(3-) to isocitrate | cis-aconitate + H2O <-> isocitrate | cytoplasm | 4.2.1.3 | PAPLA_03150 or PAPLA_05623 | -
isocitrate dehydrogenase (NADP) | isocitrate + NADP(+) -> 2-oxoglutarate + CO2 + NADPH | cytoplasm | 1.1.1.42 | PAPLA_03860 | -
fumarase, cytoplasmic | fumarate + H2O <-> (S)-malate | cytoplasm | 4.2.1.2 | PAPLA_00459 | -
malate dehydrogenase, cytoplasmic | (S)-malate + NAD <-> H+ + NADH + oxaloacetate | cytoplasm | 1.1.1.37 | PAPLA_04948 or PAPLA_04982 | -
phosphoenolpyruvate carboxykinase | ATP + oxaloacetate -> ADP + CO2 + phosphoenolpyruvate | cytoplasm | 4.1.1.49 | PAPLA_06248 | -
isocitrate dehydrogenase (NADP+), peroxisomal | isocitrate + NADP(+) -> 2-oxoglutarate + CO2 + NADPH | peroxisome | 1.1.1.42 | PAPLA_03860 | -
itaconate-CoA ligase (ADP-forming) | ATP + CoA + itaconate <-> ADP + itaconyl-CoA + phosphate | mitochondrion | 6.2.1.5 | PAPLA_05311 and PAPLA_00410 | -
malate dehydrogenase, peroxisomal | (S)-malate + NAD <-> H+ + NADH + oxaloacetate | peroxisome | 1.1.1.37 | PAPLA_04948 or PAPLA_04982 | -
pyruvate carboxylase | ATP + bicarbonate + pyruvate -> ADP + H+ + oxaloacetate + phosphate | cytoplasm | 6.4.1.1 | PAPLA_04166 or PAPLA_05598 or PAPLA_05918 | -
pyruvate dehydrogenase | CoA + NAD + pyruvate -> acetyl-CoA + CO2 + NADH | mitochondrion | 1.2.4.1, 1.8.1.4, 2.3.1.12 | PAPLA_04542 or (PAPLA_04816 and PAPLA_02580 and PAPLA_02484 and PAPLA_00369 and PAPLA_00369) or PAPLA_02883 | -
citrate synthase | acetyl-CoA + H2O + oxaloacetate -> citrate + CoA + H+ | mitochondrion | 2.3.3.1 | PAPLA_04605 | -
citrate to cis-aconitate(3-) | citrate <-> cis-aconitate + H2O | mitochondrion | 4.2.1.3 | PAPLA_03150 or PAPLA_05623 | -
cis-aconitate(3-) to isocitrate | cis-aconitate + H2O <-> isocitrate | mitochondrion | 4.2.1.3 | PAPLA_03150 or PAPLA_05623 | -
isocitrate dehydrogenase (NAD+) | isocitrate + NAD -> 2-oxoglutarate + CO2 + NADH | mitochondrion | 1.1.1.41 | PAPLA_01285 or PAPLA_01506 or PAPLA_03179 | -
oxoglutarate dehydrogenase (lipoamide) | 2-oxoglutarate + H+ + lipoamide -> CO2 + S(8)-succinyldihydrolipoamide | mitochondrion | 1.2.4.2, 1.8.1.4, 2.3.1.61 | (PAPLA_03685 and PAPLA_02484 and PAPLA_01932) or PAPLA_03721 | -
oxoglutarate dehydrogenase (dihydrolipoamide S-succinyltransferase) | CoA + S(8)-succinyldihydrolipoamide -> dihydrolipoamide + succinyl-CoA | mitochondrion | 1.2.4.2, 1.8.1.4, 2.3.1.61 | (PAPLA_03685 and PAPLA_02484 and PAPLA_01932) or PAPLA_03721 | -
glycine-cleavage complex (lipoamide) | dihydrolipoamide + NAD -> H+ + lipoamide + NADH | mitochondrion | 1.2.4.2, 1.4.4.2, 1.8.1.4, 2.1.2.10, 2.3.1.61 | (PAPLA_03685 and PAPLA_02484 and PAPLA_01932) or PAPLA_03721 or (PAPLA_03685 and PAPLA_02484 and PAPLA_01932) or PAPLA_03721 or PAPLA_01932 or PAPLA_03721 | -
succinate-CoA ligase (ADP-forming) | ADP + phosphate + succinyl-CoA -> ATP + CoA + succinate | mitochondrion | 6.2.1.5 | PAPLA_05311 and PAPLA_00410 | -
succinate dehydrogenase (ubiquinone-6) | succinate + ubiquinone-6 <-> fumarate + ubiquinol-6 | mitochondrion | 1.3.5.1 | PAPLA_03645 and PAPLA_01100 and PAPLA_04500 and PAPLA_04984 | -
fumarase | fumarate + H2O <-> (S)-malate | mitochondrion | 4.2.1.2 | PAPLA_00459 | -
malate dehydrogenase | (S)-malate + NAD <-> H+ + NADH + oxaloacetate | mitochondrion | 1.1.1.37 | PAPLA_04948 or PAPLA_04982 | -
2-methylcitrate synthase | H2O + oxaloacetate + propionyl-CoA -> 2-methylcitrate + CoA + H+ | mitochondrion | 2.3.3.1 | PAPLA_04605 | -
isocitrate dehydrogenase | isocitrate + NADP(+) -> 2-oxoglutarate + CO2 + NADPH | mitochondrion | 1.1.1.42 | PAPLA_03860 | -
ATP-citrate lyase | ATP + citrate + CoA -> acetyl-CoA + ADP + oxaloacetate + phosphate | cytoplasm | 2.3.3.8 | PAPLA_01142 and PAPLA_01142 | -
tetrahydrofolate aminomethyltransferase | 5,10-methenyl-THF + H2O -> 5-formyltetrahydrofolic acid + H+ | mitochondrion | 1.4.4.2, 1.8.1.4, 2.1.2.10 | PAPLA_06127 and PAPLA_02484 and PAPLA_00539 | -

Subsystem: Citrate cycle (TCA cycle)